Regulated entity: Scribble_complex_DLG4-LLGL1_variant
Type: complex
Organism: Homo sapiens
Identifier: SIGNOR-C509
Members: DLG4, SCRIB, LLGL1

Curated causal relations that act on it:
- DLG4 (MAGUK scaffold protein DLG4) is a component of Scribble_complex_DLG4-LLGL1_variant (complex).
  Evidence (PMID 23397623; Homo sapiens): The Scribble polarity complex or module is one of the three polarity modules that regulate cell polarity in multiple epithelia including blood-tissue barriers. This protein complex is composed of Scribble, Lethal giant larvae (Lgl) and Discs large (Dlg), which are well conserved across species from fruitflies and worms to mammals.
- LLGL1 (Lethal(2) giant larvae protein homolog 1) is a component of Scribble_complex_DLG4-LLGL1_variant (complex).
  Evidence (PMID 23397623; Homo sapiens): The Scribble polarity complex or module is one of the three polarity modules that regulate cell polarity in multiple epithelia including blood-tissue barriers. This protein complex is composed of Scribble, Lethal giant larvae (Lgl) and Discs large (Dlg), which are well conserved across species from fruitflies and worms to mammals.
- SCRIB (Protein scribble homolog) is a component of Scribble_complex_DLG4-LLGL1_variant (complex).
  Evidence (PMID 23397623; Homo sapiens): The Scribble polarity complex or module is one of the three polarity modules that regulate cell polarity in multiple epithelia including blood-tissue barriers. This protein complex is composed of Scribble, Lethal giant larvae (Lgl) and Discs large (Dlg), which are well conserved across species from fruitflies and worms to mammals.